# phosphatidylinositol N-acetylglucosaminyltransferase
EC 2.4.1.198
Class: Transferases > Glycosyltransferases > Hexosyltransferases
Systematic name: UDP-N-acetyl-alpha-D-glucosamine:1-phosphatidyl-1D-myo-inositol 6-(N-acetyl-alpha-D-glucosaminyl)transferase (configuration-retaining)
Also called: UDP-N-acetyl-D-glucosamine:phosphatidylinositol N-acetyl-D-glucosaminyltransferase; uridine diphosphoacetylglucosamine alpha1,6-acetyl-D-glucosaminyltransferase; UDP-N-acetyl-D-glucosamine:1-phosphatidyl-1D-myo-inositol 6-(N-acetyl-alpha-D-glucosaminyl)transferase

Reaction
  UDP-N-acetyl-alpha-D-glucosamine + 1-phosphatidyl-1D-myo-inositol = UDP + 6-(N-acetyl-alpha-D-glucosaminyl)-1-phosphatidyl-1D-myo-inositol

Reactions in KEGG
  UDP-N-acetyl-D-glucosamine + 1-Phosphatidyl-D-myo-inositol <=> UDP + G00143 (R05916)
  UDP-N-acetyl-alpha-D-glucosamine + 1-Phosphatidyl-D-myo-inositol <=> UDP + N-Acetyl-D-glucosaminylphosphatidylinositol (R02654)

Substrates
  UDP-N-acetyl-alpha-D-glucosamine; 1-phosphatidyl-1D-myo-inositol

Products
  UDP; 6-(N-acetyl-alpha-D-glucosaminyl)-1-phosphatidyl-1D-myo-inositol

Pathways
  Glycosylphosphatidylinositol (GPI)-anchor biosynthesis (map00563)

Comment
  Involved in the first step of glycosylphosphatidylinositol (GPI) anchor formation in all eukaryotes. In mammalian cells, the enzyme is composed of at least five subunits (PIG-A, PIG-H, PIG-C, GPI1 and PIG-P). PIG-A subunit is the catalytic subunit. In some species, the long-chain acyl groups of the phosphatidyl group are partly replaced by long-chain alkyl or alk-1-enyl groups.

Orthologs
  phosphatidylinositol N-acetylglucosaminyltransferase subunit A (PIGA, GPI3, K03857): human PIGA; budding yeast SPT14; Arabidopsis SETH2

History
  EC 2.4.1.198 created 1992, modified 2002

References
  Doering TL et al. Biosynthesis of the glycosyl phosphatidylinositol membrane anchor of the trypanosome variant surface glycoprotein. Origin of the non-acetylated glucosamine. J Biol Chem 264:11168-73 (1989) PMID:2525555
  Watanabe R et al. The first step of glycosylphosphatidylinositol biosynthesis is mediated by a complex of PIG-A, PIG-H, PIG-C and GPI1. EMBO J 17:877-85 (1998) PMID:9463366
  Watanabe R et al. Initial enzyme for glycosylphosphatidylinositol biosynthesis requires PIG-P and is regulated by DPM2. EMBO J 19:4402-11 (2000) PMID:10944123
